hydrogen production II

Organisms with evidence: Caldanaerobacter subterraneus subsp. tengcongensis, Cupriavidus necator, Synechocystis sp. PCC 6803
Source: MetaCyc

Identifier: PWY-6758
Pathway class: Hydrogen Production
Expected taxonomic range: Bacteria; Archaea

Steps:
1. NAD+ + H2 <=> NADH + H+ (EC 1.12.1.2; HYDROGEN-DEHYDROGENASE-RXN)
   enzyme: hydrogen dehydrogenase [Caldanaerobacter subterraneus], encoded by hydD (Q8RBD0) + hydB (Q8RBC9) + hydA (Q8RBC8); cofactors: FMN
   enzyme: hydrogenase [Cupriavidus necator], encoded by hoxY (PHG090) + hoxH (PHG091) + hoxU (PHG089) + hoxF (PHG088); cofactors: a [3Fe-3S] iron-sulfur cluster, a [2Fe-2S] iron-sulfur cluster, a [4Fe-4S] iron-sulfur cluster, FMN; inhibited by Na+, Cu2+, Cd2+, Hg2+, sodium chloride, p-chloromercuribenzoate (competitive); located in cytosol
   enzyme: hydrogenase [Synechocystis sp. PCC 6803], encoded by hoxU (P74022) + hoxF (P74024) + hoxH (P74018) + hoxY (P74021), hoxE
   enzyme: hydrogenase [Caldanaerobacter subterraneus], encoded by hydC

Genes (9): hydD, hydB, hydA, hoxY, hoxH, hoxU, hoxF, hoxE, hydC
